Organism: Lactobacillus helveticus (strain DPC 4571)

Sub-pathway: D-fructose 6-phosphate from N-acetylneuraminate
Step 5 of 5: Glucosamine-6-phosphate deaminase, gene nagB (lhv_2077), UniProt A8YTN8, EC 3.5.99.6
  alpha-D-glucosamine 6-phosphate + H2O = beta-D-fructose 6-phosphate + NH4(+) [RHEA:12172]
  Function: Catalyzes the reversible isomerization-deamination of glucosamine 6-phosphate (GlcN6P) to form fructose 6-phosphate (Fru6P) and ammonium ion.
  Evidence for the pathway: by sequence model

Pathway: N-acetylneuraminate degradation (amino-sugar metabolism) in Lactobacillus helveticus (strain DPC 4571).
